Regulon: SO1703 regulon
Species: Shewanella loihica PV-4
Database: RegPrecise 3
Biological process: Multidrug resistance
Regulator family: TetR
Regulog: SO1703 - Shewanellaceae
Regulator type: Transcription factor
Regulation mode: repressor
Size: 3 genes in 1 operons
Method: comparative genomics reconstruction; positions are relative to the first gene's start codon

Regulated operons:
Operon SO1703-Shew_3566-Sden_2206
  Site: AATTCCTCTACTGAGGAATT at -23 (score 6.3)
  SO1703 (Shew_3567): Transcriptional regulator, TetR family
  Shew_3566: efflux transporter, RND family, MFP subunit
  Sden_2206 (Shew_3565): Acriflavin resistance transporter, membrane protein
